Organism: Escherichia coli
Category: Metabolite Pathway / Metabolic

Description
The biosynthesis of purine nucleotides is a complex process that begins with a phosphoribosyl pyrophosphate. This compound interacts with water and L-glutamine through a amidophosphoribosyl transferase resulting in a pyrophosphate, L-glutamic acid and a 5-phosphoribosylamine. The latter compound proceeds to interact with a glycine through an ATP driven phosphoribosylamine-glycine ligase resulting in the addition of glycine to the compound. This reaction releases an ADP, a phosphate, a hydrogen ion and a N1-(5-phospho-β-D-ribosyl)glycinamide. The latter compound interacts with formic acid, through an ATP driven phosphoribosylglycinamide formyltransferase 2 resulting in a phosphate, an ADP, a hydrogen ion and a 5-phosphoribosyl-N-formylglycinamide. The latter compound interacts with L-glutamine, and water through an ATP-driven phosphoribosylformylglycinamide synthetase resulting in a release of a phosphate, an ADP, a hydrogen ion, a L-glutamic acid and a 2-(formamido)-N1-(5-phospho-D-ribosyl)acetamidine. The latter compound interacts with an ATP driven phosphoribosylformylglycinamide cyclo-ligase resulting in a release of ADP, a phosphate, a hydrogen ion and a 5-aminoimidazole ribonucleotide. The latter compound interacts with a hydrogen carbonate through an ATP driven N5-carboxyaminoimidazole ribonucleotide synthetase resulting in a release of a phosphate, an ADP, a hydrogen ion and a N5-carboxyaminoimidazole ribonucleotide.The latter compound then interacts with a N5-carboxyaminoimidazole ribonucleotide mutase resulting in a 5-amino-1-(5-phospho-D-ribosyl)imidazole-4-carboxylate. This compound interacts with an L-aspartic acid through an ATP driven phosphoribosylaminoimidazole-succinocarboxamide synthase resulting in a phosphate, an ADP, a hydrogen ion and a SAICAR. SAICAR interacts with an adenylosuccinate lyase resulting in a fumaric acid and an AICAR. AICAR interacts with a formyltetrahydrofolate through a AICAR transformylase / IMP cyclohydrolase resulting in a release of a tetrahydropterol mono-l-glutamate and a FAICAR. The latter compound, FAICAR, interacts in a reversible reaction through a AICAR transformylase / IMP cyclohydrolase resulting in a release of water and Inosinic acid. Inosinic acid can be metabolized to produce dGTP and dATP three different methods each. dGTP: Inosinic acid, water and NAD are processed by IMP dehydrogenase resulting in a release of NADH, a hydrogen ion and Xanthylic acid. Xanthylic acid interacts with L-glutamine, and water through an ATP driven GMP synthetase resulting in pyrophosphate, AMP, L-glutamic acid, a hydrogen ion and Guanosine monophosphate. The latter compound is the phosphorylated by reacting with an ATP driven guanylate kinase resulting in a release of ADP and a Gaunosine diphosphate. Guanosine diphosphate can be metabolized in three different ways: 1.-Guanosine diphosphate is phosphorylated by an ATP-driven nucleoside diphosphate kinase resulting in an ADP and a Guanosine triphosphate. This compound interacts with a reduced flavodoxin protein through a ribonucleoside-triphosphate reductase resulting in a oxidized flavodoxin a water moleculer and a dGTP 2.-Guanosine diphosphate interacts with a reduced NrdH glutaredoxin-like proteins through a ribonucleoside-diphosphate reductase 2 resulting in the release of an oxidized NrdH glutaredoxin-like protein, a water molecule and a dGDP. The dGDP is then phosphorylated by interacting with an ATP-driven nucleoside diphosphate kinase resulting in an ADP and dGTP. 3.-Guanosine diphosphate interacts with a reduced thioredoxin ribonucleoside diphosphate reductase 1 resulting in a release of a water molecule, an oxidized thioredoxin and a dGDP. The dGDP is then phosphorylated by interacting with an ATP-driven nucleoside diphosphate kinase resulting in an ADP and dGTP. dATP: Inosinic acid interacts with L-aspartic acid through an GTP driven adenylosuccinate synthase results in the release of GDP, a hydrogen ion, a phosphate and N(6)-(1,2-dicarboxyethyl)AMP. The latter compound is then cleaved by a adenylosuccinate lyase resulting in a fumaric acid and an Adenosine monophosphate. This compound is then phosphorylated by an adenylate kinase resulting in the release of ATP and an adenosine diphosphate. Adenosine diphosphate can be metabolized in three different ways: 1.-Adenosine diphosphate is involved in a reversible reaction by interacting with a hydrogen ion and a phosphate through a ATP synthase / thiamin triphosphate synthase resulting in a hydrogen ion, a water molecule and an Adenosine triphosphate. The adenosine triphosphate interacts with a reduced flavodoxin through a ribonucleoside-triphosphate reductase resulting in an oxidized flavodoxin, a water molecule and a dATP 2.- Adenosine diphosphate interacts with an reduced thioredoxin through a ribonucleoside diphosphate reductase 1 resulting in a release of a water molecule, a oxidized thioredoxin and a dADP. The dADP is then phosphorylated by a nucleoside diphosphate kinase resulting in the release of ADP and a dATP 3.- Adenosine diphosphate interacts with an reduced NrdH glutaredoxin-like protein through a ribonucleoside diphosphate reductase 2 resulting in a release of a water molecule, a oxidized glutaredoxin-like protein and a dADP. The dADP is then phosphorylated by a nucleoside diphosphate kinase resulting in the release of ADP and a dATP

Proteins
Adenylate kinase (adk, P69441); Ribonucleoside-diphosphate reductase 2 subunit beta (nrdF, P37146); ATP synthase subunit c (atpE, P68699); Phosphoribosylamine--glycine ligase (purD, P15640); Bifunctional purine biosynthesis protein purH (purH, P15639); Inosine-5'-monophosphate dehydrogenase (guaB, P0ADG7); Phosphoribosylformylglycinamidine synthase (purL, P15254); Cob(I)yrinic acid a,c-diamide adenosyltransferase (btuR, P0A9H5); Anaerobic ribonucleoside-triphosphate reductase (nrdD, P28903); Nucleoside diphosphate kinase (ndk, P0A763); ATP synthase subunit b (atpF, P0ABA0); ATP synthase subunit a (atpB, P0AB98); Adenylosuccinate lyase (purB, P0AB89); Phosphoribosylaminoimidazole carboxylase catalytic subunit (purE, P0AG18); Amidophosphoribosyltransferase (purF, P0AG16); Adenylosuccinate synthetase (purA, P0A7D4); ATP synthase subunit beta (atpD, P0ABB4); ATP synthase subunit alpha (atpA, P0ABB0); ATP synthase gamma chain (atpG, P0ABA6); ATP synthase subunit delta (atpH, P0ABA4); Phosphoribosylaminoimidazole-succinocarboxamide synthase (purC, P0A7D7); Phosphoribosylformylglycinamidine cyclo-ligase (purM, P08178); Phosphoribosylaminoimidazole carboxylase ATPase subunit (purK, P09029); GMP synthase [glutamine-hydrolyzing] (guaA, P04079); ATP synthase epsilon chain (atpC, P0A6E6); Ribonucleoside-diphosphate reductase 1 subunit beta (nrdB, P69924); Ribonucleoside-diphosphate reductase 2 subunit alpha (nrdE, P39452); Phosphoribosylglycinamide formyltransferase 2 (purT, P33221); Guanylate kinase (gmk, P60546)

Metabolites
10-Formyltetrahydrofolate; 2-(Formamido)-N1-(5-phospho-D-ribosyl)acetamidine; 5'-Phosphoribosyl-N-formylglycinamide; 5-Aminoimidazole ribonucleotide; 5-Phosphoribosylamine; 5-amino-1-(5-phospho-D-ribosyl)imidazole-4-carboxylate; AICAR; Adenosine diphosphate; Adenosine monophosphate; Adenosine triphosphate; Adenosylcobalamin; Cobalamin; Coenzyme A; FAICAR; Formic acid; Fumaric acid; Glycine; Guanosine diphosphate; Guanosine monophosphate; Guanosine triphosphate; Hydrogen Ion; Hydrogen carbonate; Inosinic acid; Itaconic acid; Itaconyl-CoA; L-Aspartic acid; L-Glutamic acid; L-Glutamine; N(6)-(1,2-dicarboxyethyl)AMP; N1-(5-phospho-β-D-ribosyl)glycinamide; N5-Carboxyaminoimidazole ribonucleotide; NAD; NADH; Phosphate; Phosphoribosyl pyrophosphate; Pyrophosphate; SAICAR; Triphosphate; Water; Xanthylic acid; a reduced NrdH glutaredoxin-like protein; a reduced flavodoxin; an oxidized NrdH glutaredoxin-like protein; an oxidized flavodoxin; dADP; dATP; dGDP; dGTP; oxidized thioredoxin; reduced thioredoxin; tetrahydropteroyl mono-L-glutamate

Reactions
1. Adenosine diphosphate + 4 Hydrogen Ion + Phosphate <=> Water + 4 Hydrogen Ion + Adenosine triphosphate; enzyme: ATP synthase / thiamin triphosphate synthase (atpE, atpG, atpA, atpF, atpH, atpD, atpC, atpB); EC 3.6.3.14
2. Guanosine diphosphate + Adenosine triphosphate => Adenosine diphosphate + Guanosine triphosphate; enzyme: nucleoside diphosphate kinase (ndk); EC 2.7.4.6
3. Adenosine monophosphate => Adenosine diphosphate + Adenosine triphosphate; enzyme: Adenylate kinase (adk); EC 2.7.4.3
4. Guanosine diphosphate + reduced thioredoxin => oxidized thioredoxin + Water + dGDP; enzyme: ribonucleoside diphosphate reductase 1 (nrdB, nrdD); EC 1.17.4.2
5. dGDP + Adenosine triphosphate => Adenosine diphosphate + dGTP; enzyme: nucleoside diphosphate kinase (ndk)
6. a reduced flavodoxin + Guanosine triphosphate => an oxidized flavodoxin + dGTP + Water; enzyme: ribonucleoside-triphosphate reductase (nrdD); EC 1.17.4.2
7. Adenosine diphosphate + a reduced NrdH glutaredoxin-like protein => Water + dADP + an oxidized NrdH glutaredoxin-like protein; enzyme: ribonucleoside-diphosphate reductase 2 (nrdF, nrdE)
8. dADP + Adenosine triphosphate => Adenosine diphosphate + dATP; enzyme: nucleoside diphosphate kinase (ndk); EC 2.7.4.6
9. Adenosine diphosphate + reduced thioredoxin <=> Water + oxidized thioredoxin + dADP; enzyme: ribonucleoside diphosphate reductase 1 (nrdB, nrdD)
10. a reduced flavodoxin + Adenosine triphosphate => an oxidized flavodoxin + Water + dATP; enzyme: ribonucleoside-triphosphate reductase (nrdD)
11. Guanosine diphosphate + a reduced NrdH glutaredoxin-like protein => Water + an oxidized NrdH glutaredoxin-like protein + dGDP; enzyme: ribonucleoside-diphosphate reductase 2 (nrdF, nrdE); EC 1.17.4.1
12. Cobalamin + Adenosine triphosphate => Triphosphate + Adenosylcobalamin; enzyme: Cob(I)yrinic acid a,c-diamide adenosyltransferase (btuR)
13. Coenzyme A + Itaconic acid + Adenosine triphosphate => Adenosine diphosphate + Itaconyl-CoA + Phosphate; enzyme: Succinyl-CoA ligase
14. Water + L-Glutamine + Phosphoribosyl pyrophosphate => L-Glutamic acid + 5-Phosphoribosylamine + Pyrophosphate; enzyme: amidophosphoribosyl transferase (purF); EC 2.4.2.14
15. 5-Phosphoribosylamine + Glycine + Adenosine triphosphate => Adenosine diphosphate + Hydrogen Ion + N1-(5-phospho-β-D-ribosyl)glycinamide + Phosphate; enzyme: Phosphoribosylamine--glycine ligase (purD); EC 6.3.4.13
16. N1-(5-phospho-β-D-ribosyl)glycinamide + Formic acid + Adenosine triphosphate => Adenosine diphosphate + Hydrogen Ion + Phosphate + 5'-Phosphoribosyl-N-formylglycinamide; enzyme: Phosphoribosylglycinamide formyltransferase 2 (purT); EC 2.1.2.-
17. Water + L-Glutamine + 5'-Phosphoribosyl-N-formylglycinamide + Adenosine triphosphate => 2-(Formamido)-N1-(5-phospho-D-ribosyl)acetamidine + Adenosine diphosphate + L-Glutamic acid + Hydrogen Ion + Phosphate; enzyme: Phosphoribosylformylglycinamidine synthase (purL); EC 6.3.5.3
18. 2-(Formamido)-N1-(5-phospho-D-ribosyl)acetamidine + Adenosine triphosphate => Adenosine diphosphate + Hydrogen Ion + 5-Aminoimidazole ribonucleotide + Phosphate; enzyme: phosphoribosylformylglycinamide cyclo-ligase (purM); EC 6.3.3.1
19. Hydrogen carbonate + 5-Aminoimidazole ribonucleotide + Adenosine triphosphate => N5-Carboxyaminoimidazole ribonucleotide + Adenosine diphosphate + 2 Hydrogen Ion + Phosphate; enzyme: N5-carboxyaminoimidazole ribonucleotide synthetase (purK); EC 6.3.4.18
20. N5-Carboxyaminoimidazole ribonucleotide => 5-amino-1-(5-phospho-D-ribosyl)imidazole-4-carboxylate; enzyme: N5-carboxyaminoimidazole ribonucleotide mutase (purE); EC 5.4.99.18
21. L-Aspartic acid + 5-amino-1-(5-phospho-D-ribosyl)imidazole-4-carboxylate + Adenosine triphosphate => Adenosine diphosphate + Hydrogen Ion + SAICAR + Phosphate; enzyme: phosphoribosylaminoimidazole-succinocarboxamide synthase (purC); EC 6.3.2.6
22. SAICAR => AICAR + Fumaric acid; enzyme: adenylosuccinate lyase (purB); EC 4.3.2.2
23. AICAR + 10-Formyltetrahydrofolate => tetrahydropteroyl mono-L-glutamate + FAICAR; enzyme: Bifunctional purine biosynthesis protein purH (purH); EC 2.1.2.3
24. FAICAR <=> Water + Inosinic acid; enzyme: Bifunctional purine biosynthesis protein purH (purH); EC 2.1.2.3
25. L-Aspartic acid + Inosinic acid + Guanosine triphosphate => Guanosine diphosphate + 2 Hydrogen Ion + N(6)-(1,2-dicarboxyethyl)AMP + Phosphate; enzyme: adenylosuccinate synthase (purA)
26. N(6)-(1,2-dicarboxyethyl)AMP => Fumaric acid + Adenosine monophosphate; enzyme: adenylosuccinate lyase (purB)
27. Water + NAD + Inosinic acid => NADH + Hydrogen Ion + Xanthylic acid; enzyme: IMP dehydrogenase (guaB); EC 1.1.1.205
28. Water + Xanthylic acid + L-Glutamine + Adenosine triphosphate => L-Glutamic acid + 2 Hydrogen Ion + Adenosine monophosphate + Guanosine monophosphate + Pyrophosphate; enzyme: GMP synthetase (guaA); EC 6.3.5.2
29. Guanosine monophosphate + Adenosine triphosphate => Adenosine diphosphate + Guanosine diphosphate; enzyme: guanylate kinase (gmk); EC 2.7.4.8

Linked pathways
PRPP Biosynthesis (SMP0000926) via Phosphoribosyl pyrophosphate; Folate Biosynthesis (SMP0000925) via Guanosine triphosphate

References
PMID 2404765, PMID 6277938, PMID 3040734, PMID 7037784

Pathway: Purine Nucleotides De Novo Biosynthesis (SMP0000927, PW000910)